Pathway: Carbohydrate metabolism
Organism: Paraburkholderia graminis (strain ATCC 700544 / DSM 17151 / LMG 18924 / NCIMB 13744 / C4D1M)

Class: Carbohydrate metabolism

Member: D-apiose dehydrogenase, gene apsD, UniProt B1G894, EC 1.1.1.420
  D-apiofuranose + NAD(+) = D-apionolactone + NADH + H(+) [RHEA:57056] PMID:29867142
  Evidence for the pathway: experimental (PMID:29867142)
Member: 3-oxo-isoapionate kinase, gene oiaK, UniProt B1G889, EC 2.7.1.231
  3-oxoisoapionate + ATP = 3-oxoisoapionate 4-phosphate + ADP + H(+) [RHEA:57068] PMID:29867142
  Evidence for the pathway: experimental (PMID:29867142)
